# Targets of CDC53

Organism: Saccharomyces cerevisiae S288C
Source: Saccharomyces Genome Database

Repressed targets (1):
- SRL3 (YKR091W), DNA-binding protein SRL3: Western blot, mitotic cell cycle

Regulator gene: YDL132W, cullin CDC53
